Pathway figure: Schematic representation of central carbon metabolism and the introduced Calvin-cycle enzymes in Saccharomyces cerevisiae
Paper: Carbon dioxide fixation by Calvin-Cycle enzymes improves ethanol yield in yeast. Víctor Guadalupe-Medina, et al. Biotechnol Biofuels. 2013;6:125-125. PMC3766054, Figure 1

Caption: Schematic representation of central carbon metabolism and the introduced Calvin-cycle enzymes in Saccharomyces cerevisiae. Orange: Formation of biomass and NADH from glucose and NADPH. Stoichiometries are according to Verduyn et al.[]; Blue: Redox-neutral, ATP-yielding alcoholic fermentation of glucose and galactose via the Embden-Meyerhof-Parnas glycolysis and Leloir pathways, respectively; Magenta: NADPH generation via the oxidative part of the pentose-phosphate pathway; Green: rearrangement of sugar-phosphate carbon skeletons via the non-oxidative pentose-phosphate pathway; Black: NADH oxidation by formation of glycerol through glycerol-3-phosphate dehydrogenase and glycerol-3-phosphatase; Red: heterologously expressed Calvin-cycle enzymes phosphoribulokinase and Rubisco. Numbers in boxes represents the distribution of carbon along the different pathways (in mmol) normalized for a combined glucose and galactose uptake of 100 mmol for a wild-type, glycerol-producing reference strain (top) and for a scenario in which the alternative pathways via the Calvin cycle enzymes completely replace glycerol formation as the mechanism for reoxidizing NADH formed in biosynthetic reactions (bottom). In the scenario with the Calvin cycle enzymes, ribulose-5-phosphate was assumed to be preferentially derived from the oxidative reactions of the pentose phosphate pathway. Once the generation of NADPH from these reactions matched the requirement for NADPH in biosynthesis, further ribulose-5-phosphate was derived from glycolytic intermediates via the non-oxidative pentose-phosphate pathway rearrangement reactions. The biomass yield on ATP was assumed to be identical for both scenarios.
